streptocollin biosynthetic gene cluster from Streptomyces collinus Tu 365 (MIBiG BGC0001226)

Organism: Streptomyces collinus Tu 365 (NCBI taxon 1214242)
Biosynthetic class: ribosomal, RiPP (RiPP type Lanthipeptide)
Locus: CP006259.1, positions 182318-188335. Evidence linking the locus to the compound: Heterologous expression; Gene expression correlated with compound production
Annotation: completeness complete, quality questionable.

Compounds
streptocollin: bioactivity: inhibitor; structure evidence: Mass spectrometry

Genes, in cluster order
stcH (B446_00775, AGS66993.1; 259 aa, - strand): ABC transporter. predicted role: transport
stcT (B446_00780, AGS66994.1; 332 aa, - strand): daunorubicin resistance ABC transporter ATPase subunit. predicted role: transport
stcA (B446_00784, ALA50776.1; 51 aa, - strand): streptocollin prepeptide
stcL (B446_00785, AGS66995.1; 1022 aa, - strand): type IV lanthipeptide synthetase. predicted role: biosynthetic; domains Pkinase, LANC_like

References: PMID 26437689, PMID 26433383